nitric oxide biosynthesis I (plants)

Organisms with evidence: Solanum lycopersicum, Arabidopsis thaliana, Arabidopsis thaliana
Source: PlantCyc 17.0

Reaction steps:
1. 2 L-arginine + 2 NADPH + 2 H+ + 2 dioxygen => 2 Nω-hydroxy-L-arginine + 2 NADP+ + 2 H2O (RXN-13564)
   no enzyme is linked to this step in the database
2. 2 Nω-hydroxy-L-arginine + NADPH + 2 dioxygen => 2 L-citrulline + 2 nitric oxide + NADP+ + 2 H2O + H+ (RXN-13565)
   no enzyme is linked to this step in the database

Identifier: PWY-6845
Pathway class: Nitric Oxide Biosynthesis
Expected taxonomic range: Viridiplantae
References: PMID 17351048, 16356941, 19168714

Summary:
The discovery of nitric oxide (NO) as a crucial signal in plants has enhanced and redirected our understanding of many processes in plant physiology. There has been a surge in investigative studies to understand the biosynthesis of NO in both plants and animals. Plant NO biosynthesis appears to be more complex than animal NO synthesis, as it includes nitrite and L-arginine-dependent mechanisms. In animals, NO synthases are the main sources of nitric oxide, these complex enzymes oxidize L-arginine to nitric oxide and L-citrulline [PMID 16356941]. The putative plant NOS isolated from Arabidopsis thaliana has no sequence similarity with animal NOS, and, does not, in fact have nitric oxide synthase activity. Nevertheless, its role in NO production has been demonstrated. Evidence has accumulated that the NOS in plants are targeted to plastids and are required for ribosome functions, and also indicates it to be a GTPase [PMID 19168714]. In other studies, it was demonstrated that the disruption of NOS dependent NO synthesis is associated with salt tolerance in plants like Arabidopsis thaliana [PMID 17351048]. In Solanum lycopersicum, NOS generated NO acts downstream of auxin and is involved in regulating Fe-deficiency-induced responses as shown in this study [PMID 21511908]. However, the exact relationship between NO and IAA is not yet clear.
